dimethyl mercaptosuccinate
Mus musculus, Comparative Toxicogenomics Database, MeSH C060658

Dimethyl mercaptosuccinate results in decreased activity of protein:
- Gpx1 (PMID 12621067)
